Causal activity model. Organism: Homo sapiens.

1. receptor ligand activity, enabled by PVR [PMID 23154388]
   input: PVR [PMID 23154388]
   occurs in: plasma membrane [PMID 16304049]
   part of: negative regulation of natural killer cell mediated cytotoxicity [PMID 23154388]
   directly positively regulates (+) step 2 (TIGIT signaling receptor activity) [PMID 23154388]
2. signaling receptor activity, enabled by TIGIT [PMID 24817116]
   input: GRB2 [PMID 23154388]
   occurs in: plasma membrane [PMID 23154388]
   part of: negative regulation of natural killer cell mediated cytotoxicity [PMID 23154388]
   directly positively regulates (+) step 3 (GRB2 protein-macromolecule adaptor activity) [PMID 24817116]
3. protein-macromolecule adaptor activity, enabled by GRB2 [PMID 25870599]
   input: INPP5D [PMID 23154388]
   occurs in: cytoplasm [PMID 21179510]
   part of: negative regulation of natural killer cell mediated cytotoxicity [PMID 25870599]
   directly positively regulates (+) step 4 (INPP5D inositol-polyphosphate 5-phosphatase activity) [PMID 25870599]
4. inositol-polyphosphate 5-phosphatase activity, enabled by INPP5D [PMID 10764818]
   occurs in: cytoplasm [PMID 10822173]
   part of: negative regulation of natural killer cell mediated cytotoxicity [PMID 23154388]
   directly negatively regulates (-) step 5 (PIK3CB 1-phosphatidylinositol-4,5-bisphosphate 3-kinase activity) [PMID 10764818]
5. 1-phosphatidylinositol-4,5-bisphosphate 3-kinase activity, enabled by PIK3CB [PMID 12502714]
   occurs in: cytoplasm [PMID 21383062]
   part of: natural killer cell mediated cytotoxicity [PMID 36248894]

Gene products: GRB2, INPP5D, PIK3CB, PVR, TIGIT

Model: PVR-TIGIT pair inhibits NK cell mediated cytotoxicity (Human)